Text mining of the figure suggests these Homo sapiens genes: HMGB1, CD4, MYD88

Caption: A) Tumor cell death induced by oncogenic signal blockade and ADCC upon binding of anti-Her2/neu to the Her2 receptor induces release of danger signals, like HMGB-1, from apoptotic or stressed tumor cells. B) HMGB1 is recognized alone or in complex with other molecules, such as ssDNA, to activate dendritic cells and promote cytokine production via activation of the MyD88 pathway. C) MyD88 signaling enhances cross-presentation and activates dendritic cells and also induces the release of Type-1 IFNs. D) These dendritic cells can either remain in the tumor or travel to the lymph node and prime CD4+ and CD8+ T cells of the adaptive immune system. Primed T cells leave the lymph node and travel back to the tumor
Paper: Adaptive Immune Responses and HER2/neu Positive Breast Cancer. Eric D. Mortenson, et al. Curr Pathobiol Rep. ;1(1):37-42. PMC3571707, F1
Pathway figure: Adaptive Immune Responses and HER2/neu Positive Breast Cancer
